DAAM2-AS1 (Homo sapiens): relations recorded in Comparative Toxicogenomics Database

DAAM2-AS1 is affected by aflatoxin B1 [PMID 32234424]; aristolochic acid A [PMID 33212167].